1D-myo-inositol hexakisphosphate biosynthesis I (from Ins(1,4,5)P3) (MetaCyc pathway; reactions matched in BKMS-react)

- inositol-polyphosphate multikinase (EC 2.7.1.151) [Homo sapiens IPMK; Mus musculus Ipmk; Saccharomyces cerevisiae S288C ARG82; Arabidopsis thaliana IPK2a, IPK2b]: ATP + 1D-myo-inositol 1,4,5-trisphosphate = ADP + 1D-myo-inositol 1,4,5,6-tetrakisphosphate
   note: This enzyme also phosphorylates Ins(1,4,5)P(3) to Ins(1,3,4,5)P(4), Ins(1,3,4,5)P(4) to Ins(1,3,4,5,6)P(5), and Ins(1,3,4,5,6)P(4) to Ins(PP)P(4), isomer unknown.  The enzyme from the plant Arabidopsis thaliana can also phosphorylate Ins(1,3,4,6)P(4) and Ins(1,2,3,4,6)P(5) at the D-5-position to produce 1,3,4,5,6-pentakisphosphate and inositol hexakisphosphate (InsP(6)), respectively.  Yeast produce InsP(6) from Ins(1,4,5)P(3) by the actions of this enzyme and EC 2.7.1.158.  This enzyme also phosphorylates   Ins(1,4,5)P3 to Ins(1,3,4,5)P4,   Ins(1,4,5,6)P4 to Ins(1,3,4,5,6)P5,   Ins(1,3,4,5)P4 to Ins(1,3,4,5,6)P5, and   Ins(1,3,4,5,6)P4 to Ins(PP)P4, isomer unknown.; natural substrates
   ids: KEGG R05800; MetaCyc 2.7.1.151-RXN; SABIO-RK 5391; BRENDA BR36943
- inositol-polyphosphate multikinase (EC 2.7.1.151) [Homo sapiens IPMK; Mus musculus Ipmk; Saccharomyces cerevisiae S288C ARG82; Arabidopsis thaliana IPK2a, IPK2b]; inositol-trisphosphate 3-kinase (EC 2.7.1.127) [Homo sapiens ITPKA, ITPKB, ITPKC; Mus musculus Itpka, Itpkc; Saccharomyces cerevisiae S288C ARG82]; inositol-tetrakisphosphate 5-kinase (EC 2.7.1.140) [Homo sapiens IPMK; Mus musculus Ipmk; Arabidopsis thaliana IPK2a, IPK2b]: ATP + 1D-myo-inositol 1,4,5-trisphosphate = ADP + 1D-myo-inositol 1,3,4,5-tetrakisphosphate
   note: natural substrates
   ids: KEGG R03433; MetaCyc 2.7.1.127-RXN; SABIO-RK 3229; BRENDA BR47739
- inositol-polyphosphate multikinase (EC 2.7.1.151) [Homo sapiens IPMK; Mus musculus Ipmk; Saccharomyces cerevisiae S288C ARG82; Arabidopsis thaliana IPK2a, IPK2b]; inositol-1,3,4-trisphosphate 5/6-kinase (EC 2.7.1.159) [Homo sapiens ITPK1; Mus musculus Itpk1; Arabidopsis thaliana ITPK1, ITPK2, ITPK3, ITPK4]; inositol-hexakisphosphate 5-kinase (EC 2.7.4.21) [Homo sapiens IP6K1, IP6K3; Mus musculus Ip6k1, Ip6k3; Saccharomyces cerevisiae S288C KCS1]; inositol-tetrakisphosphate 1-kinase (EC 2.7.1.134) [Homo sapiens ITPK1; Mus musculus Itpk1; Arabidopsis thaliana ITPK1, ITPK2, ITPK3]: ATP + 1D-myo-inositol 3,4,5,6-tetrakisphosphate = ADP + 1D-myo-inositol 1,3,4,5,6-pentakisphosphate
   note: This enzyme also phosphorylates Ins(1,4,5)P(3) to Ins(1,3,4,5)P(4), Ins(1,3,4,5)P(4) to Ins(1,3,4,5,6)P(5), and Ins(1,3,4,5,6)P(4) to Ins(PP)P(4), isomer unknown.  The enzyme from the plant Arabidopsis thaliana can also phosphorylate Ins(1,3,4,6)P(4) and Ins(1,2,3,4,6)P(5) at the D-5-position to produce 1,3,4,5,6-pentakisphosphate and inositol hexakisphosphate (InsP(6)), respectively.  Yeast produce InsP(6) from Ins(1,4,5)P(3) by the actions of this enzyme and EC 2.7.1.158.; natural substrates
   ids: KEGG R03479,R05801; MetaCyc 2.7.1.134-RXN,RXN-7162; SABIO-RK 3273,5392; BRENDA BR47746,BR48647
- inositol-polyphosphate multikinase (EC 2.7.1.151) [Homo sapiens IPMK; Mus musculus Ipmk; Saccharomyces cerevisiae S288C ARG82; Arabidopsis thaliana IPK2a, IPK2b]; inositol-pentakisphosphate 2-kinase (EC 2.7.1.158) [Homo sapiens IPPK; Mus musculus Ippk; Saccharomyces cerevisiae S288C IPK1; Arabidopsis thaliana IPK1]; inositol-1,3,4-trisphosphate 5/6-kinase (EC 2.7.1.159) [Homo sapiens ITPK1; Mus musculus Itpk1; Arabidopsis thaliana ITPK1, ITPK2, ITPK3, ITPK4]; inositol-tetrakisphosphate 5-kinase (EC 2.7.1.140) [Homo sapiens IPMK; Mus musculus Ipmk; Arabidopsis thaliana IPK2a, IPK2b]: inositol (1,3,4,5)-tetrakisphosphate + ATP = inositol (1,3,4,5,6)-pentakisphosphate + ADP
   note: natural substrates
   ids: MetaCyc RXN-7184; SABIO-RK 12019; BRENDA BS259666
- inositol-polyphosphate multikinase (EC 2.7.1.151) [Homo sapiens IPMK; Mus musculus Ipmk; Saccharomyces cerevisiae S288C ARG82; Arabidopsis thaliana IPK2a, IPK2b]; inositol-pentakisphosphate 2-kinase (EC 2.7.1.158) [Homo sapiens IPPK; Mus musculus Ippk; Saccharomyces cerevisiae S288C IPK1; Arabidopsis thaliana IPK1]: ATP + 1D-myo-inositol 1,3,4,5,6-pentakisphosphate = ADP + 1D-myo-inositol hexakisphosphate
   note: natural substrates
   ids: KEGG R05202; MetaCyc RXN-7163; SABIO-RK 4813; BRENDA BR48674
Gene names in square brackets are Swiss-Prot proteins with that EC number.